c3a.2 (ZFIN:ZDB-GENE-990415-36)
Organism: Danio rerio
Type: Gene Ontology causal activity model

Annotated activities:
- c3a.2 acts causally upstream of or within cellular response to estrogen stimulus [direct assay: PMID 18618001]